1-phenazinecarboxylic acid, 2-hydroxy (cpd25728) in ModelSEED biochemistry

formula C13H7N2O3, charge -1, mass 240.0; SMILES O=C([O-])c1c(O)ccc2nc3ccccc3nc12; InChIKey GXLWPTUCVZRTBQ-UHFFFAOYSA-M

Synonyms: 2-hydroxy-phenazine-1-carboxylic acid; 2-hydroxyphenazine-1-carboxylate; 2-hydroxyphenazine-1-carboxylic acid

MetaCyc CPD-9547

Formed in:
- O2 + H+ + phenazine-1-carboxylic acid + NADH-P-OR-NOP <=> H2O + 1-phenazinecarboxylic acid, 2-hydroxy + NAD-P-OR-NOP (rxn25342)
- NADPH + O2 + H+ + phenazine-1-carboxylic acid => H2O + NADP + 1-phenazinecarboxylic acid, 2-hydroxy (rxn37404)
- NADH + O2 + H+ + phenazine-1-carboxylic acid => H2O + NAD + 1-phenazinecarboxylic acid, 2-hydroxy (rxn37405)
Consumed in:
- H+ + 1-phenazinecarboxylic acid, 2-hydroxy => CO2 + 2-hydroxy-5,10-diazaanthracene (rxn25345)